Pathway figure: Recent Advances in the Mechanism Research and Clinical Treatment of Anti-Angiogenesis in Biliary Tract Cancer
Paper: Recent Advances in the Mechanism Research and Clinical Treatment of Anti-Angiogenesis in Biliary Tract Cancer. Yue Wang, et al. Front Oncol. 2021;11:777617. PMC8581488, F1
Text mining of the figure suggests these Homo sapiens genes: KDR, FLT1, FLT4, PIK3CA, PIK3CB, PIK3CD, PIK3CG, PIK3R3, PIK3R4, PIK3R5, PIK3R6, PIK3R1, PIK3R2, EGFR, FGFR1, FGFR2, FGFR3, FGFR4, FGFRL1, PTK2, TEK, CRK, MAPK14, MAPK1, AIMP2, GRAP2, AHSA1, POLDIP2, MAPK11, MAPK12, MAPK13, MAPK3, MAPK8, MAPK9, MAPK10, SRC, FGR, FYN, YES1, PDGFRB, PDGFRA

Caption: Angiogenesis signaling pathways. The figure shows the main downstream pathways of receptors associated with angiogenesis. The main phenotypes affected by each pathway are indicated by arrows.
